Possible Homo sapiens genes, matched automatically to the figure's text: IL6, STAT3, IDO1

Caption: The proposed model is a graphical representation of the mechanism of interaction of IDO1 and IL6/STAT3/PD-L1 in EMT regulation in bladder tumor cells.
Paper: Overexpression of Indoleamine 2,3-Dioxygenase 1 Promotes Epithelial-Mesenchymal Transition by Activation of the IL-6/STAT3/PD-L1 Pathway in Bladder Cancer. Wentao Zhang, et al. Transl Oncol. 2019 Mar;12(3):485-492. PMC6307990, F7
Pathway figure: The proposed model is a graphical representation of the mechanism of interaction of IDO1 and IL6/STAT3/PD-L1 in EMT regulation in bladder tumor cells
